Type: protein
Organism: Homo sapiens

Targets:
[this protein] down-regulates the activity of Adipogenesis (phenotype) (indirect). PMID 28709001
[this protein] down-regulates Angiogenesis (phenotype) (indirect). PMID 17326328
[this protein] down-regulates the activity of MMP14 by binding. PMID 28709001

Regulator: TIMP3
Identifier: P35625
Protein name: Metalloproteinase inhibitor 3